A biochemical reaction

## Equation
Bornane-2,6-dione + H2O <=> [(1S)-4-Hydroxy-2,2,3-trimethylcyclopent-3-enyl]acetate

## Compounds
  H2O (C00001, H2O)
  Bornane-2,6-dione (C20320, C10H14O2)
  [(1S)-4-Hydroxy-2,2,3-trimethylcyclopent-3-enyl]acetate (C20324, C10H16O3)

## Substrate-product pairs
  Bornane-2,6-dione / [(1S)-4-Hydroxy-2,2,3-trimethylcyclopent-3-enyl]acetate (RC03035)

## Pathways
  Pinene, camphor and geraniol degradation (map00907)

The reaction described above: bornane-2,6-dione hydrolase
KEGG reaction R10051

## Enzymes
  6-oxocamphor hydrolase (EC 3.7.1.18)

## Orthologs
  6-oxocamphor hydrolase (camK, K20765)

## Cross-references
  RHEA: 33418
